Hes6 (MGI:MGI:1859852)
Organism: Mus musculus
Type: Gene Ontology causal activity model

Annotated activities:
- Hes6 has DNA-binding transcription factor activity [PMID 11959828]
- Hes6 acts causally upstream of or within cell differentiation [PMID 11959828]
- Hes6 acts causally upstream of or within nervous system development [PMID 10851137]
- Hes6 acts causally upstream of or within regulation of transcription by RNA polymerase II [PMID 10851137]
- Hes6 has protein heterodimerization activity [PMID 11076679]
- Hes6 has protein homodimerization activity [PMID 11076679]
Other statements:
- Hes6 (part of transcription regulator complex) [PMID 10851137]